# tetrachloroethene reductive dehalogenase membrane anchor
KEGG ortholog K21648
Symbol: pceB

## Reactions catalysed
- Tetrachloroethene + 2 H+ <=> Trichloroethene + Hydrochloric acid (R05499)
- Trichloroethene + 2 H+ <=> trans-1,2-Dichloroethene + Hydrochloric acid (R05500)
- Trichloroethene + 2 H+ <=> cis-1,2-Dichloroethene + Hydrochloric acid (R05501)

## Pathways
- Chloroalkane and chloroalkene degradation (map00625)
- Metabolic pathways (map01100)
- Microbial metabolism in diverse environments (map01120)

## References
- Neumann A et al. Tetrachloroethene dehalogenase from Dehalospirillum multivorans: cloning, sequencing of the encoding genes, and expression of the pceA gene in Escherichia coli. J Bacteriol 180:4140-5 (1998) PMID:9696761
